Putative metabolic pathway of drought stress responses in flag leaves and developing grains of Zhongmai 175
Comparative Proteome Analysis of Wheat Flag Leaves and Developing Grains Under Water Deficit. Xiong Deng, et al. Front Plant Sci. 2018;9:425. PMC5902686, F7

A putative metabolic pathway of drought stress responses in flag leaves and developing grains of Zhongmai 175. RbcL, ribulose-1,5-bisphosphate carboxylase/oxygenase large subunit; RbcS, ribulose-1,5-bisphosphate carboxylase/oxygenase small subunit; CPN-60 alpha, chaperonin 60 subunit alpha; PsbO, 33 kDa oxygen evolving protein of photosystem II; OEE, oxygen-evolving enhancer protein; LHCB 8, chlorophyll a-b binding protein 8; Cytb6-f, cytochrome b6-f complex iron-sulfur subunit; PRKA, phosphoribulokinase; SS, sucrose synthase; AGPase, ADP glucose pyrophosphorylase; SOD, superoxide dismutase; CAT, catalase; POD, peroxidase; APX, ascorbate peroxidase; DHAR, dehydroascorbate reductase; LEA, late embryogenesis abundant; PGM, phosphoglycerate mutase; PPO, polyphenol oxidase; OxO, oxalate oxidase. The red font represents up-regulated expression, and the green font represents down-regulated expression.

Possible Homo sapiens genes, matched automatically to the figure's text: AR, CAT, GAPDH, KLHL27, GIP, CFI
